Organism: Homo sapiens
Source: CORUM
Purification: coimmunoprecipitation; molecular sieving
Reference: PMID 16239144

Subunits (14):
- INTS8 (integrator complex subunit 8): Integrator complex subunit 8
- INTS4 (integrator complex subunit 4): Integrator complex subunit 4
- POLR2B (RNA polymerase II subunit B): DNA-directed RNA polymerase II subunit RPB2
- INTS6 (integrator complex subunit 6): Integrator complex subunit 6
- INTS5 (integrator complex subunit 5): Integrator complex subunit 5
- INTS10 (integrator complex subunit 10): Integrator complex subunit 10
- INTS7 (integrator complex subunit 7): Integrator complex subunit 7
- INTS2 (integrator complex subunit 2): Integrator complex subunit 2
- INTS1 (integrator complex subunit 1): Integrator complex subunit 1
- INTS3 (integrator complex subunit 3): Integrator complex subunit 3
- INTS12 (integrator complex subunit 12): Integrator complex subunit 12
- POLR2A (RNA polymerase II subunit A): DNA-directed RNA polymerase II subunit RPB1
- INTS11 (integrator complex subunit 11): Integrator complex subunit 11
- INTS9 (integrator complex subunit 9): Integrator complex subunit 9

Complex: Integrator-RNAPII complex
The integrator complex interacts with the C-terminal domain of the RNA Polymerase II. The integrator-RNAPII complex mediates RNAPII-dependent transcription of at least U1 and U2 snRNA genes.
Functions: nucleus; DNA-templated transcription; RNA processing
